# TorCAD operon transcriptional regulatory protein TorR (torR, b0995, UniProt P38684)

Organism: Escherichia coli K-12 MG1655
General function: transcription, DNA-templated
Specific function: Member of the two-component regulatory system TorS/TorR involved in the anaerobic utilization of trimethylamine-N-oxide (TMAO). Phosphorylated TorR activates the transcription of the torCAD operon by binding to four decameric boxes located in the torCAD promoter. Box1, 2 and 4 contain the DNA sequence 5'-CTGTTCATAT-3' and box3 contains the DNA sequence 5'-CCGTTCATCC-3'. Phosphorylated as well as unphosphorylated TorR negatively regulates its own expression by binding to box1 and 2.

## Gene Ontology
Function: cytoplasm; DNA binding; phosphorelay response regulator activity; regulation of transcription, DNA-templated; transcription, DNA-templated